CREM: innate immunity interactions
Curated in InnateDB. Organism: Homo sapiens.

CREM physically associates with IL2 promoter (physical association; IL2 DNA). chromatin immunoprecipitation assay, T cell, T-lymphocyte cell line, PMID 17056544